Interferon Signaling Pathway identified by Ingenuity software
Immuno-modulatory Effect of IFN-gamma in AMD and its Role as a Possible Target for Therapy. Kailun Jiang, et al. J Clin Exp Ophthalmol. 2013 Feb 26;Suppl 2:0071-0076. PMC4071053, Figure 3

The Interferon Signaling Pathway identified by Ingenuity software. This is one of the canonical pathways that contain statistically significantly more genes than expected by chance in the group of 41-up and 18-down regulated RPE genes in response to AGE stimulation in vitro. Red symbols represent the genes from our stimulation study, while the white symbols represent genes inserted by Ingenuity to connect relevant molecules into a single pathway.

Automatic matches of the figure's words to Homo sapiens gene names (unchecked): IFNG, STAT2, STAT1, PIAS1, IRF9, BAX, IRF1, PSMB8, TAP1, IFIT3, IFI35
